4-(((6-((5-cyclopropyl-3-(2,6-dichlorophenyl)-4-isoxazolyl)methoxy)-2-(trifluoromethyl)-3-pyridinyl)methylamino)methyl)benzoic acid
Homo sapiens, Comparative Toxicogenomics Database, MeSH C000598201

Interactions in context:
- 4-(((6-((5-cyclopropyl-3-(2,6-dichlorophenyl)-4-isoxazolyl)methoxy)-2-(trifluoromethyl)-3-pyridinyl)methylamino)methyl)benzoic acid binds to and results in increased activity of NR1H4 protein (PMID 22918042)
